# (3S,5S)-Carbapenam-3-carboxylic acid
KEGG compound C17367
Also called: (3S,5S)-Carbapenam-3-carboxylate

Properties
Formula: C7H9NO3
Exact mass: 155.0582
Mol weight: 155.15

Reactions
(3S,5S)-Carbapenam-3-carboxylic acid + 2-Oxoglutarate + Oxygen <=> (5R)-Carbapen-2-em-3-carboxylate + Succinate + CO2 + H2O (R10415, EC 1.14.20.3, 1.14.20.-)
ATP + (2S,5S)-trans-Carboxymethylproline <=> AMP + Diphosphate + (3S,5S)-Carbapenam-3-carboxylic acid (R10556, EC 6.3.3.6)
Pantetheine + (3S,5S)-Carbapenam-3-carboxylic acid + S-Adenosyl-L-methionine <=> (2R,3R,5S)-2-(S-Pantetheinyl)-carbapenam-3-carboxylate + 5'-Deoxyadenosine + L-Methionine (R13537, EC 4.4.1.44)

Pathways
Carbapenem biosynthesis (map00332)
Metabolic pathways (map01100)
Biosynthesis of secondary metabolites (map01110)

Modules
Carbapenem-3-carboxylate biosynthesis, pyrroline-5-carboxylate + malonyl-CoA => carbapenem-3-carboxylate (M00675)

Cross-references
PubChem: 96023720
ChEBI: 73939 73978
PDB-CCD: 2TQ[PDBj]
NIKKAJI: J1.466.421A
